A compound

Properties:
- Formula: C10H16N5O14P3
- Exact mass: 522.9907
- Mol weight: 523.18

Reactions:
- this compound + H2O <=> 8-Oxo-dGMP + Diphosphate (R09832, EC 3.6.1.55)
- this compound + H2O <=> 8-Oxo-dGDP + Orthophosphate (R12533, EC 3.6.1.69)

The compound described above: 8-Oxo-dGTP
KEGG compound C19967
Also called: 8-Oxodeoxyguanosine triphosphate; 8-Oxo-7,8-dihydro-2'-deoxyguanosine 5'-triphosphate

Cross-references:
- CAS: 139307-94-1
- PubChem: 135626433
- PDB-CCD: 8DG[PDBj]
